RHEA:57164: L-arginyl-[RCC1 domain-containing protein] + 2-oxoglutarate + O2 = (3R)-3-hydroxy-L-arginyl-[RCC1 domain-containing protein] + succinate + CO2

Left side:
- L-arginyl-[RCC1 domain-containing protein]: GENERIC:14842; reactive part L-arginine residue (CHEBI:29965)
- 2-oxoglutarate [2-oxoglutarate(2−)]: CHEBI:16810; formula C5H4O5, charge -2; SMILES O=C([O-])CCC(=O)C(=O)[O-]
- O2 [dioxygen]: CHEBI:15379; formula O2, charge 0; SMILES O=O
Right side:
- (3R)-3-hydroxy-L-arginyl-[RCC1 domain-containing protein]: GENERIC:14843; reactive part (3R)-3-hydroxy-L-arginine residue (CHEBI:78294)
- succinate [succinate(2−)]: CHEBI:30031; formula C4H4O4, charge -2; SMILES O=C([O-])CCC(=O)[O-]
- CO2 [carbon dioxide]: CHEBI:16526; formula CO2, charge 0; SMILES O=C=O
Reaction SMILES (left to right): *N[C@@H](CCCNC(N)=[NH2+])C(*)=O.O=C([O-])CCC(=O)C(=O)[O-].O=O>>*N[C@H](C(*)=O)[C@H](O)CCNC(N)=[NH2+].O=C([O-])CCC(=O)[O-].O=C=O
Status: approved, chemically balanced.
Gene Ontology function: GO:0106157 peptidyl-arginine 3-dioxygenase activity
Specific form of: L-arginyl-[protein] + 2-oxoglutarate + O2 = (3R)-3-hydroxy-L-arginyl-[protein] + succinate + CO2 (RHEA:56744)

Literature: PMID:29563586
